MNXR129733: keratan-sulfate endo-1,4-beta-galactosidase

Reaction: p-Nitrophenyl-N-acetyl-beta-D-glucosaminide (MNXM163545) + Gal-beta1->4GlcNAc-beta1->3Gal (MNXM164780) = Gal-beta1->4GlcNAc-beta1->3Gal-beta1->4GlcNAc-beta-pNP (MNXM167773) + H2O (WATER)
Not balanced or not checked.
Compounds:
- p-Nitrophenyl-N-acetyl-beta-D-glucosaminide (MNXM163545; sabiorkM:24674), C14H18N2O8, charge 0, SMILES CC(O)=NC1C(OC2=CC=C([N+](=O)[O-])C=C2)OC(CO)C(O)C1O
- Gal-beta1->4GlcNAc-beta1->3Gal (MNXM164780; sabiorkM:25323)
- Gal-beta1->4GlcNAc-beta1->3Gal-beta1->4GlcNAc-beta-pNP (MNXM167773; sabiorkM:25316)
- H2O (WATER; mnx:WATER), H2O, charge 0, SMILES [H]O[H]
EC numbers: 3.2.1.103 (keratan-sulfate endo-1,4-beta-galactosidase)

The same reaction in each source database:
- SABIO-RK 10456: H2O + Gal-beta1->4GlcNAc-beta1->3Gal-beta1->4GlcNAc-beta-pNP = p-Nitrophenyl-N-acetyl-beta-D-glucosaminide + Gal-beta1->4GlcNAc-beta1->3Gal
